Text mining of the figure suggests these Homo sapiens genes: ATP8A2, P2RX1, P2RX2, P2RX3, P2RX4, P2RX5, P2RX6, P2RX7, P2RY1, P2RY2, P2RY4, P2RY6, P2RY8, P2RY10, P2RY11, P2RY12, P2RY13, P2RY14, LPAR4, LPAR6, MAPK3, MAPK1, MMP9, GPM6A, METTL3, METTL14

Caption: The cartoon model of METTL14-P2RX6-Ca2+ −p-ERK1/2-MMP9 axis signal on RCC cell migration and invasion. a P2RX6’s specific mechanism on metastasis. b METTL14’s specific mechanism on regulation P2RX6 mRNA m6A methylation
Paper: The m6A-suppressed P2RX6 activation promotes renal cancer cells migration and invasion through ATP-induced Ca2+ influx modulating ERK1/2 phosphorylation and MMP9 signaling pathway. Dongkui Gong, et al. J Exp Clin Cancer Res. 2019;38:233. PMC6547495, F7
Pathway figure: Cartoon model of METTL14-P2RX6-Ca2+ −p-ERK1/2-MMP9 axis signal on RCC cell migration and invasion
